# SETD2
Organism: Homo sapiens

Complexes listed under this subunit:
- SETD2 x2 [PDB; PDB:5lt6]
- TNK2, SETD2 [PDB; PDB:8q5p]
- SPOP, SETD2 [PDB; PDB:9hgg]
- A0A1X8XL64, SETD2 [PDB; PDB:9g4a]
- HNRNPL x2, SETD2 x2 [PDB; PDB:7evr]
- HNRNPLL x2, SETD2 x2 [PDB; PDB:7evs]